Operon: shiA
Species: Escherichia coli K-12 MG1655
Database: RegulonDB 14.5
Location: 2053643-2054959, forward strand
Promoter sequences: the transcription start is the capital letter

Genes in order:
1. shiA (b1981): shikimate:H+ symporter

Transcription units:
- shiA, from promoter shiAp (sigma70), start -77 from shiA, sequence ttgccgctaatcagccataaaatcatttgcagatgcgctctgtcgaggtagtctcataagGttcgtttatagatcgacggc; activated by RyhB. Weak evidence.
